Molybdopterin biosynthesis in Sinorhizobium medicae (strain WSM419) (Ensifer medicae)

Class: Cofactor biosynthesis

Member: GTP 3',8-cyclase, gene moaA (Smed_1582), UniProt A6U9U3, EC 4.1.99.22
  GTP + AH2 + S-adenosyl-L-methionine = (8S)-3',8-cyclo-7,8-dihydroguanosine 5'-triphosphate + 5'-deoxyadenosine + L-methionine + A + H(+) [RHEA:49576]
  Cofactors: [4Fe-4S] cluster
  Evidence for the pathway: by sequence model
Member: Cyclic pyranopterin monophosphate synthase, gene moaC (Smed_1410), UniProt A6U9C6, EC 4.6.1.17
  (8S)-3',8-cyclo-7,8-dihydroguanosine 5'-triphosphate = cyclic pyranopterin phosphate + diphosphate [RHEA:49580]
  Evidence for the pathway: by sequence model
